Caption: A proposed model for the protective role of scutellarin (SCU) in osteoarthritis (OA), wherein it suppresses nuclear factor (NF)-κB activity via the nuclear factor erythroid-derived 2-like 2 (Nrf2)/heme oxygenase-1 (HO-1) pathway. Red and green arrows correspond to negative and positive regulatory effects, respectively.
Paper: Scutellarin Attenuates the IL-1β-Induced Inflammation in Mouse Chondrocytes and Prevents Osteoarthritic Progression. Zucheng Luo, et al. Front Pharmacol. 2020;11:107. PMC7054241, F8
Pathway figure: Proposed model for the protective role of scutellarin (SCU) in osteoarthritis (OA), wherein it suppresses nuclear factor (NF)KB activity via the nuclear factor erythroid-derived 2-like 2 (Nrf2)/heme oxygenase-1 (HO-1) pathway
